Shisa9 (MGI:MGI:1919805)
Organism: Mus musculus
Type: Gene Ontology causal activity model

Annotated activities:
- Shisa9 has PDZ domain binding; input Pals1 [physical interaction: PMID 24498314]
- Shisa9 has PDZ domain binding; input Dlg4 [physical interaction: PMID 24498314]
- Shisa9 has PDZ domain binding; input Gipc1 [physical interaction: PMID 24498314]
- Shisa9 has PDZ domain binding; input Dlg2 [physical interaction: PMID 24498314]
- Shisa9 has PDZ domain binding; input Dynlt3 [physical interaction: PMID 24498314]
- Shisa9 has PDZ domain binding; input Lin7b [physical interaction: PMID 24498314]
- Shisa9 has PDZ domain binding; input Grip1 [physical interaction: PMID 24498314]
- Shisa9 has PDZ domain binding; input Pick1 [physical interaction: PMID 24498314]
- Shisa9 acts causally upstream of or within regulation of AMPA receptor activity (occurs in hippocampal granule cell) [mutant phenotype: PMID 24498314]
Other statements:
- Shisa9 (part of AMPA glutamate receptor complex) [direct assay: PMID 22632720]